Curated chemical-gene interactions, Comparative Toxicogenomics Database (part 2 of 2)
Organism: Homo sapiens

- the compound promotes the reaction [2-(1H-indazol-4-yl)-6-(4-methanesulfonylpiperazin-1-ylmethyl)-4-morpholin-4-ylthieno(3,2-d)pyrimidine results in decreased phosphorylation of RPS6 protein] (PMID 22415236)
- the compound promotes the reaction [dactolisib results in decreased phosphorylation of RPS6 protein] (PMID 22415236)
- the compound promotes the reaction [NVP-BKM120 results in decreased phosphorylation of RPS6 protein] (PMID 24576621)
- [(+)-JQ1 compound co-treated with the compound] results in decreased expression of SCG5 mRNA (PMID 25119042)
- [the compound co-treated with (+)-JQ1 compound] results in decreased expression of SEMA3A mRNA (PMID 25119042)
- [(+)-JQ1 compound co-treated with the compound] results in decreased expression of SIGLEC15 mRNA (PMID 25119042)
- [the compound co-treated with (+)-JQ1 compound] results in decreased expression of SLC6A15 mRNA (PMID 25119042)
- [the compound co-treated with (+)-JQ1 compound] results in decreased expression of SLIT2 mRNA (PMID 25119042)
- [the compound co-treated with (+)-JQ1 compound] results in decreased expression of SPP1 mRNA (PMID 25119042)
- [the compound co-treated with (+)-JQ1 compound] results in decreased expression of SPRY2 mRNA (PMID 25119042)
- [the compound co-treated with (+)-JQ1 compound] results in decreased expression of ST3GAL6 mRNA (PMID 25119042)
- [(+)-JQ1 compound co-treated with the compound] results in decreased expression of STC1 mRNA (PMID 25119042)
- [the compound co-treated with (+)-JQ1 compound] results in decreased expression of STX1A mRNA (PMID 25119042)
- SUZ12 gene mutant form results in increased susceptibility to [(+)-JQ1 compound co-treated with the compound] (PMID 25119042)
- [the compound co-treated with (+)-JQ1 compound] results in decreased expression of TBX3 mRNA (PMID 25119042)
- [(+)-JQ1 compound co-treated with the compound] results in decreased expression of TFPI mRNA (PMID 25119042)
- [(+)-JQ1 compound co-treated with the compound] results in decreased expression of TGM2 mRNA (PMID 25119042)
- [the compound co-treated with (+)-JQ1 compound] results in decreased expression of TLR4 mRNA (PMID 25119042)
- [the compound co-treated with (+)-JQ1 compound] results in decreased expression of TMEM156 mRNA (PMID 25119042)
- [(+)-JQ1 compound co-treated with the compound] results in decreased expression of TNFSF15 mRNA (PMID 25119042)
- [the compound co-treated with (+)-JQ1 compound] results in decreased expression of TRIB2 mRNA (PMID 25119042)
- [the compound co-treated with (+)-JQ1 compound] results in decreased expression of UGT8 mRNA (PMID 25119042)
- [(+)-JQ1 compound co-treated with the compound] results in decreased expression of VEGFC mRNA (PMID 25119042)
- [the compound co-treated with (+)-JQ1 compound] results in decreased expression of ZEB1 mRNA (PMID 25119042)

Effects on cell and tissue processes:
- BAK1 gene mutant form inhibits the reaction [MK 2206 promotes the reaction [the compound promotes the reaction [romidepsin results in increased apoptotic process]]], in HCT116 Cells (PMID 27634878)
- BAK1 protein affects the reaction [BAX protein affects the reaction [the compound promotes the reaction [MK 2206 promotes the reaction [romidepsin results in increased apoptotic process]]]], in HCT116 Cells (PMID 27634878)
- BAK1 protein affects the reaction [BAX protein affects the reaction [the compound promotes the reaction [romidepsin results in increased apoptotic process]]], in HCT116 Cells (PMID 27634878)
- BAK1 protein affects the reaction [BAX protein affects the reaction [MK 2206 promotes the reaction [the compound promotes the reaction [romidepsin results in increased apoptotic process]]]], in HCT116 Cells (PMID 27634878)
- BAX gene mutant form inhibits the reaction [the compound promotes the reaction [MK 2206 promotes the reaction [romidepsin results in increased apoptotic process]]], in HCT116 Cells (PMID 27634878)
- BAX gene mutant form inhibits the reaction [the compound promotes the reaction [romidepsin results in increased apoptotic process]], in HCT116 Cells (PMID 27634878)
- BAX gene mutant form inhibits the reaction [MK 2206 promotes the reaction [the compound promotes the reaction [romidepsin results in increased apoptotic process]]], in HCT116 Cells (PMID 27634878)
- [belinostat co-treated with the compound co-treated with MK 2206] results in increased apoptotic process, in HCT116 Cells (PMID 27634878)
- [belinostat co-treated with the compound co-treated with MK 2206] results in increased apoptotic process, in A549 Cells (PMID 27634878)
- [belinostat co-treated with the compound] results in increased apoptotic process, in HCT116 Cells (PMID 27634878)
- [the compound co-treated with MK 2206] results in increased apoptotic process, in Pancreas, Cell Line, Tumor (PMID 27634878)
- [the compound co-treated with romidepsin] results in increased apoptotic process, in Ovary, Cell Line, Tumor (PMID 27634878)
- the compound promotes the reaction [[MK 2206 co-treated with romidepsin] results in increased apoptotic process], in Ovary, Cell Line, Tumor (PMID 27634878)
- the compound promotes the reaction [MK 2206 promotes the reaction [romidepsin results in increased apoptotic process]], in Colon, Cell Line, Tumor (PMID 27634878)
- the compound promotes the reaction [MK 2206 promotes the reaction [romidepsin results in increased apoptotic process]], in HCT116 Cells (PMID 27634878)
- the compound promotes the reaction [romidepsin results in increased apoptotic process], in Colon, Cell Line, Tumor (PMID 27634878)
- the compound promotes the reaction [romidepsin results in increased apoptotic process], in HCT116 Cells (PMID 27634878)
- the compound promotes the reaction [romidepsin results in increased apoptotic process], in A549 Cells (PMID 27634878)
- the compound results in increased apoptotic process, in Pancreas, Cell Line, Tumor (PMID 27634878)
- the compound results in increased apoptotic process, in A549 Cells (PMID 27634878)
- the compound results in increased apoptotic process, in Mouth, Cell Line, Tumor (PMID 25798061)
- [MK 2206 co-treated with the compound] results in increased apoptotic process, in A549 Cells (PMID 27634878)
- MK 2206 promotes the reaction [[the compound co-treated with romidepsin] results in increased apoptotic process], in Ovary, Cell Line, Tumor (PMID 27634878)
- MK 2206 promotes the reaction [the compound promotes the reaction [romidepsin results in increased apoptotic process]], in Colon, Cell Line, Tumor (PMID 27634878)
- MK 2206 promotes the reaction [the compound promotes the reaction [romidepsin results in increased apoptotic process]], in HCT116 Cells (PMID 27634878)
- quinoline-val-asp(OMe)-CH2-OPH inhibits the reaction [the compound promotes the reaction [MK 2206 promotes the reaction [romidepsin results in increased apoptotic process]]], in Colon, Cell Line, Tumor (PMID 27634878)
- quinoline-val-asp(OMe)-CH2-OPH inhibits the reaction [the compound promotes the reaction [romidepsin results in increased apoptotic process]], in Colon, Cell Line, Tumor (PMID 27634878)
- quinoline-val-asp(OMe)-CH2-OPH inhibits the reaction [the compound results in increased apoptotic process], in A549 Cells (PMID 27634878)
- quinoline-val-asp(OMe)-CH2-OPH inhibits the reaction [[MK 2206 co-treated with the compound] results in increased apoptotic process], in A549 Cells (PMID 27634878)
- quinoline-val-asp(OMe)-CH2-OPH inhibits the reaction [MK 2206 promotes the reaction [the compound promotes the reaction [romidepsin results in increased apoptotic process]]], in Colon, Cell Line, Tumor (PMID 27634878)
- quinoline-val-asp(OMe)-CH2-OPH inhibits the reaction [romidepsin promotes the reaction [the compound results in increased apoptotic process]], in A549 Cells (PMID 27634878)
- quinoline-val-asp(OMe)-CH2-OPH inhibits the reaction [romidepsin promotes the reaction [[MK 2206 co-treated with the compound] results in increased apoptotic process]], in A549 Cells (PMID 27634878)
- [romidepsin co-treated with the compound co-treated with MK 2206] results in increased apoptotic process, in Pancreas, Cell Line, Tumor (PMID 27634878)
- [romidepsin co-treated with MK 2206 co-treated with the compound] results in increased apoptotic process, in Lung, Cell Line, Tumor (PMID 27634878)
- romidepsin promotes the reaction [[the compound co-treated with MK 2206] results in increased apoptotic process], in Pancreas, Cell Line, Tumor (PMID 27634878)
- romidepsin promotes the reaction [the compound results in increased apoptotic process], in Pancreas, Cell Line, Tumor (PMID 27634878)
- romidepsin promotes the reaction [the compound results in increased apoptotic process], in A549 Cells (PMID 27634878)
- romidepsin promotes the reaction [[MK 2206 co-treated with the compound] results in increased apoptotic process], in A549 Cells (PMID 27634878)
- [silmitasertib co-treated with the compound] results in increased apoptotic process, in Mouth, Cell Line, Tumor (PMID 25798061)
- the compound promotes the reaction [sapanisertib results in increased ATP metabolic process], in Pancreas, Tumor Cells, Cultured (PMID 29384525)
- the compound promotes the reaction [[sapanisertib results in increased ATP metabolic process] which results in decreased abundance of Adenosine Triphosphate], in Pancreas, Tumor Cells, Cultured (PMID 29384525)
- [BRD4 mutant form co-treated with the compound] results in increased cell death, in Peripheral Nervous System, Cell Line, Tumor (PMID 25119042)
- [(+)-JQ1 compound co-treated with the compound] results in increased cell death, in Peripheral Nervous System, Cell Line, Tumor (PMID 25119042)
- the compound results in increased cell death, in Ovary, Cell Line, Tumor (PMID 24011934)
- the compound inhibits the reaction [IL15 protein results in increased cell population proliferation], in Killer Cells, Natural, Cells, Cultured (PMID 27563819)
- the compound inhibits the reaction [IL2 protein results in increased cell population proliferation], in Killer Cells, Natural, Cells, Cultured (PMID 27563819)
- the compound promotes the reaction [2-amino-8-(4-(2-hydroxyethoxy)cyclohexyl)-6-(6-methoxypyridin-3-yl)-4-methylpyrido(2,3-d)pyrimidin-7(8H)-one results in decreased cell population proliferation], in Ovary, Cell Line, Tumor (PMID 24011934)
- the compound promotes the reaction [(+)-JQ1 compound results in decreased cell population proliferation], in Skin, Cell Line, Tumor (PMID 26284497)
- the compound results in decreased cell population proliferation, in Ovary, Cell Line, Tumor (PMID 24011934)
- KRAS protein affects the reaction [the compound promotes the reaction [NVP-BKM120 results in decreased cellular metabolic process]], in HCT116 Cells (PMID 24576621)
- KRAS protein affects the reaction [the compound promotes the reaction [NVP-BKM120 results in decreased cellular metabolic process]], in Colon, Cell Line, Tumor (PMID 24576621)
- KRAS protein affects the reaction [the compound results in decreased cellular metabolic process], in HCT116 Cells (PMID 24576621)
- KRAS protein affects the reaction [the compound results in decreased cellular metabolic process], in Colon, Cell Line, Tumor (PMID 24576621)
- KRAS protein affects the reaction [NVP-BKM120 promotes the reaction [the compound results in decreased cellular metabolic process]], in HCT116 Cells (PMID 24576621)
- KRAS protein affects the reaction [NVP-BKM120 promotes the reaction [the compound results in decreased cellular metabolic process]], in Colon, Cell Line, Tumor (PMID 24576621)
- [the compound co-treated with silmitasertib] results in decreased cellular metabolic process, in Mouth, Cell Line, Tumor (PMID 25798061)
- [the compound co-treated with silmitasertib] results in decreased cellular metabolic process, in Epiglottis, Cell Line, Tumor (PMID 25798061)
- the compound promotes the reaction [NVP-BKM120 results in decreased cellular metabolic process], in HCT116 Cells (PMID 24576621)
- the compound promotes the reaction [NVP-BKM120 results in decreased cellular metabolic process], in Colon, Cell Line, Tumor (PMID 24576621)
- the compound promotes the reaction [Sunitinib results in decreased cellular metabolic process], in Kidney, Cell Line, Tumor (PMID 27560553)
- the compound results in decreased cellular metabolic process, in Kidney, Cell Line, Tumor (PMID 27560553)
- the compound results in decreased cellular metabolic process, in Mouth, Cell Line, Tumor (PMID 25798061)
- the compound results in decreased cellular metabolic process, in Epiglottis, Cell Line, Tumor (PMID 25798061)
- the compound results in decreased cellular metabolic process, in HCT116 Cells (PMID 24576621)
- the compound results in decreased cellular metabolic process, in Colon, Cell Line, Tumor (PMID 24576621)
- NVP-BKM120 promotes the reaction [the compound results in decreased cellular metabolic process], in HCT116 Cells (PMID 24576621)
- NVP-BKM120 promotes the reaction [the compound results in decreased cellular metabolic process], in Colon, Cell Line, Tumor (PMID 24576621)
- [the compound co-treated with romidepsin] results in increased histone H3-K9 acetylation, in HCT116 Cells (PMID 27634878)
- [MK 2206 co-treated with the compound] results in increased histone H3-K9 acetylation, in HCT116 Cells (PMID 27634878)
- romidepsin promotes the reaction [[MK 2206 co-treated with the compound] results in increased histone H3-K9 acetylation], in HCT116 Cells (PMID 27634878)
- [Chir 99021 co-treated with the compound co-treated with Tretinoin co-treated with NOG protein co-treated with FGF7 protein co-treated with BMP7 protein] results in increased lung epithelium development, in Endoderm, Cells, Cultured (PMID 29143419)
- KRAS protein affects the reaction [[[the compound co-treated with NVP-BKM120] results in increased negative regulation of mitotic cell cycle] which results in increased mitotic G1 phase], in HCT116 Cells (PMID 24576621)
- KRAS protein affects the reaction [[[the compound co-treated with NVP-BKM120] results in increased negative regulation of mitotic cell cycle] which results in increased mitotic G1 phase], in Colon, Cell Line, Tumor (PMID 24576621)
- [the compound results in increased negative regulation of mitotic cell cycle] which results in increased mitotic G1 phase, in HCT116 Cells (PMID 24576621)
- [the compound results in increased negative regulation of mitotic cell cycle] which results in increased mitotic G1 phase, in Colon, Cell Line, Tumor (PMID 24576621)
- the compound inhibits the reaction [IL15 protein results in increased natural killer cell activation], in Killer Cells, Natural, Cells, Cultured (PMID 27563819)
- the compound inhibits the reaction [IL2 protein results in increased natural killer cell activation], in Killer Cells, Natural, Cells, Cultured (PMID 27563819)
- the compound promotes the reaction [sapanisertib results in increased negative regulation of cell population proliferation], in Pancreas, Cell Line, Tumor (PMID 29384525)
- (+)-JQ1 compound promotes the reaction [the compound results in increased negative regulation of mitotic cell cycle], in Skin, Cell Line, Tumor (PMID 26284497)
- KRAS protein affects the susceptibility to [[the compound co-treated with NVP-BKM120] results in increased negative regulation of mitotic cell cycle], in HCT116 Cells (PMID 24576621)
- KRAS protein affects the susceptibility to [[the compound co-treated with NVP-BKM120] results in increased negative regulation of mitotic cell cycle], in Colon, Cell Line, Tumor (PMID 24576621)
- the compound promotes the reaction [(+)-JQ1 compound results in increased negative regulation of mitotic cell cycle], in Skin, Cell Line, Tumor (PMID 26284497)
- the compound results in increased negative regulation of mitotic cell cycle, in Skin, Cell Line, Tumor (PMID 26284497)
- the compound results in increased negative regulation of mitotic cell cycle, in HCT116 Cells (PMID 24576621)
- the compound results in increased negative regulation of mitotic cell cycle, in Colon, Cell Line, Tumor (PMID 24576621)
- the compound inhibits the reaction [Protein Kinase Inhibitors inhibits the reaction [FASN protein results in increased positive regulation of oxidative phosphorylation uncoupler activity]], in Myocytes, Cardiac, Cells, Cultured (PMID 26670611)
- the compound results in increased response to antineoplastic agent, in Kidney, Cell Line, Tumor (PMID 27560553)
- [the compound results in increased response to antineoplastic agent] which results in increased susceptibility to Sunitinib, in Kidney, Cell Line, Tumor (PMID 27560553)

Compound: mirdametinib (MeSH C506614)
